Amino Acids (Asparagine) in Methanothermobacter thermautotrophicus str. Delta H
Subsystem of Casini2022 - genome scale metabolic model (iMTD22IC) of Methanothermobacter thermautotrophicus Delta H (BioModels MODEL2211290001), a genome-scale metabolic model of Methanothermobacter thermautotrophicus str. Delta H. It holds 1 reaction and 1 gene.

1. AsnB: Asparagine synthase (glutamine-hydrolysing), EC 6.3.5.4
   L-Aspartate + ATP + L-Glutamine + H2O → AMP + L-Asparagine + L-Glutamate + 2 Intracellular proton, H+_c + Diphosphate  (cytosol)
   Genes: ISG35_01910